anaerobic carbon-monoxide dehydrogenase, CODH/ACS complex subunit alpha
KEGG ortholog K00192
Symbol: cdhA
EC: 1.2.7.4

## Reactions catalysed
- CO + H2O + 2 Oxidized ferredoxin <=> CO2 + 2 Reduced ferredoxin + 2 H+ (R07157)

## Pathways
- Methane metabolism (map00680)
- Metabolic pathways (map01100)
- Microbial metabolism in diverse environments (map01120)
- Carbon metabolism (map01200)

## Modules
- Acetyl-CoA pathway, CO2 => acetyl-CoA (M00422)

## Functional classification
- Enzymes > 1. Oxidoreductases > 1.2  Acting on the aldehyde or oxo group of donors > 1.2.7  With an iron-sulfur protein as acceptor > 1.2.7.4  anaerobic carbon monoxide dehydrogenase

## Cross-references
- COG: COG1152
- GO: 0043885

## References
- Maupin-Furlow JA and Ferry JG. Analysis of the CO dehydrogenase/acetyl-coenzyme A synthase operon of Methanosarcina thermophila. J Bacteriol 178:6849-56 (1996) PMID:8955306
